MNXR106168: Resistance-Nodulation-Cell Division (RND)

Reaction: hydrogencarbonate [side 1] + prostaglandin C1 [side 2] + S-glutathionyl-ethacrynic-acid [side 1] = hydrogencarbonate [side 2] + prostaglandin C1 [side 1] + S-glutathionyl-ethacrynic-acid [side 2]
Mass and charge balanced. Transport between compartments.
Compounds:
- hydrogencarbonate (MNXM1094693; chebi:17544), CHO3, charge -1, SMILES [H]OC(=O)[O-]
- prostaglandin C1 (MNXM1108268; chebi:57399), C20H31O4, charge -1, SMILES CCCCC[C@H](O)/C=C/C1=CCC(=O)[C@@H]1CCCCCCC(=O)[O-]
- S-glutathionyl-ethacrynic-acid (MNXM162248; biggM:HC02201), C23H27Cl2N3O9S, charge 0, SMILES C=C(CC)C(=O)C1=C(Cl)C(Cl)=C(OCC(=O)SC[C@H](NC(=O)CC[C@H](N)C(=O)O)C(=O)NCC(=O)O)C=C1
EC numbers: 2.A.60.1.5

The same reaction in each source database:
- BiGG r2271 (Resistance-Nodulation-Cell Division (RND)): Bicarbonate [extracellular] + S-glutathionyl-ethacrynic-acid [extracellular] + Prostaglandin C1(1-) [cytosol] = Bicarbonate [cytosol] + S-glutathionyl-ethacrynic-acid [cytosol] + Prostaglandin C1(1-) [extracellular]
